SynGO synapse annotation of Hnrnpab
GO-CAM causal activity model. Organism: Mus musculus.
Rationale: localised in myelinated axon and more pre- than post-synaptically (Immuno-EM of adult mouse hipp) 13/11/2017 Pim - Named protein "CBF-A" is the "Hnrnpab" gene.. Experimental description: Adult C57BL/6 mice
Gene products: Hnrnpab

Annotated activities:
1. activity of Hnrnpab [PMID 21471000]
   occurs in: presynaptic cytosol (part of hippocampal formation) [PMID 21471000]